Pathway: chlorophyll biosynthesis (light-independent)
Organism: Adiantum capillus-veneris (Maidenhair fern)

Class: Porphyrin-containing compound metabolism

Member: Light-independent protochlorophyllide reductase subunit B, gene chlB, UniProt Q85FN8, EC 1.3.7.7
  chlorophyllide a + oxidized 2[4Fe-4S]-[ferredoxin] + 2 ADP + 2 phosphate = protochlorophyllide a + reduced 2[4Fe-4S]-[ferredoxin] + 2 ATP + 2 H2O [RHEA:28202]
  Cofactors: [4Fe-4S] cluster
  Location: Plastid, chloroplast
  Evidence for the pathway: by sequence model
Member: Light-independent protochlorophyllide reductase iron-sulfur ATP-binding protein, gene chlL, UniProt Q85FG5, EC 1.3.7.7
  chlorophyllide a + oxidized 2[4Fe-4S]-[ferredoxin] + 2 ADP + 2 phosphate = protochlorophyllide a + reduced 2[4Fe-4S]-[ferredoxin] + 2 ATP + 2 H2O [RHEA:28202]
  Cofactors: [4Fe-4S] cluster
  Location: Plastid, chloroplast
  Evidence for the pathway: by sequence model
Member: Light-independent protochlorophyllide reductase subunit N, gene chlN, UniProt Q85FG6, EC 1.3.7.7
  chlorophyllide a + oxidized 2[4Fe-4S]-[ferredoxin] + 2 ADP + 2 phosphate = protochlorophyllide a + reduced 2[4Fe-4S]-[ferredoxin] + 2 ATP + 2 H2O [RHEA:28202]
  Cofactors: [4Fe-4S] cluster
  Location: Plastid, chloroplast
  Function: Component of the dark-operative protochlorophyllide reductase (DPOR) that uses Mg-ATP and reduced ferredoxin to reduce ring D of protochlorophyllide (Pchlide) to form chlorophyllide a (Chlide). This reaction is light-independent. The NB-protein (ChlN-ChlB) is the catalytic component of the complex.
  Evidence for the pathway: by sequence model
